Equation: taxa-4(20),11-dien-5alpha-yl acetate + reduced [NADPH--hemoprotein reductase] + O2 = 10beta-hydroxytaxa-4(20),11-dien-5alpha-yl acetate + oxidized [NADPH--hemoprotein reductase] + H2O + H(+)
Left side:
- taxa-4(20),11-dien-5alpha-yl acetate [taxa-4(20),11-dien-5α-yl acetate]: CHEBI:30042; formula C22H34O2, charge 0; SMILES C=C1[C@@H](OC(C)=O)CC[C@@]2(C)CCC3=C(C)CC[C@@H](C[C@H]12)C3(C)C
- reduced [NADPH--hemoprotein reductase]: GENERIC:11964; reactive part FMNH2 (CHEBI:57618)
- O2 [dioxygen]: CHEBI:15379; formula O2, charge 0; SMILES O=O
Right side:
- 10beta-hydroxytaxa-4(20),11-dien-5alpha-yl acetate [10β-hydroxytaxa-4(20),11-dien-5α-yl acetate]: CHEBI:50436; formula C22H34O3, charge 0; SMILES C=C1[C@@H](OC(C)=O)CC[C@@]2(C)C[C@H](O)C3=C(C)CC[C@@H](C[C@H]12)C3(C)C
- oxidized [NADPH--hemoprotein reductase]: GENERIC:11965; reactive part FMN (CHEBI:58210)
- H2O [water]: CHEBI:15377; formula H2O, charge 0; SMILES O
- H(+) [hydron]: CHEBI:15378; formula H, charge 1; SMILES [H+]
Reaction SMILES (left to right): [H][C@]12CCC(C)=C(CC[C@]3(C)CC[C@H](OC(C)=O)C(=C)[C@@]3([H])C1)C2(C)C.CC1=C(C)C=C2C(=C1)NC1=C(NC(=O)NC1=O)N2C[C@H](O)[C@H](O)[C@H](O)COP(=O)([O-])[O-].O=O>>[H][C@]12CCC(C)=C([C@@H](O)C[C@]3(C)CC[C@H](OC(C)=O)C(=C)[C@@]3([H])C1)C2(C)C.CC1=C(C)C=C2C(=C1)/N=C1/C(=O)[N-]C(=O)N=C1N2C[C@H](O)[C@H](O)[C@H](O)COP(=O)([O-])[O-].[H]O[H].[H+]
Status: approved, chemically balanced.

Enzymes curated in Swiss-Prot (2 proteins, 2 organisms):
- Taxus chinensis (Chinese yew) (Taxus wallichiana var. chinensis): T10bOH (A0AA38F8X5; physiological direction left-to-right; experimental; PMID:37897038)
- Taxus cuspidata (Japanese yew): T10bH (Q9AXM6; physiological direction left-to-right; experimental; PMID:11171980)

Literature: PMID:11171980, PMID:11396929, PMID:11707604

Enzyme classification: EC 1.14.14.105, taxane 10beta-hydroxylase
Gene Ontology function: GO:0050597 taxane 10-beta-hydroxylase activity
Cross-references: MetaCyc 1.14.13.76-RXN; KEGG R06309
Rhea entry RHEA:15241.
